Stx12, syntaxin 12 (Rattus norvegicus)
======================================

Lipid-related gene in the LIPID MAPS Proteome Database (LMP012723). Gene ID 65033. UniProt G3V7P1.

Map Location: 5q36
Summary: member of the syntaxin family; binds alpha SNAP and syndet/SNAP-23 in vitro; may play a role in vesicle-mediated transport [RGD, Feb 2006]
Function: SNARE that acts to regulate protein transport between endosomes and the trans-Golgi network (By similarity). The SNARE complex containing STX6, STX12, VAMP4 and VTI1A mediates vesicle fusion (in vitro)
Similarity: Belongs to the syntaxin family
Similarity: Contains 1 t-SNARE coiled-coil homology domain
Subcellular Location: Endosome membrane; Single-pass type IV membrane protein. Golgi apparatus membrane; Single-pass type IV membrane protein. Endomembrane system ; Single-pass type IV membrane protein ; Cytoplasmic side .
Subunit: Associates with the BLOC-1 complex. Interacts with BLOC1S6 (By similarity). Interacts with NAPA and SNAP23. Identified in a complex containing STX6, STX12, VAMP4 and VTI1A. {ECO:0000250, ECO:0000269 PubMed:17159904, ECO:0000269 PubMed:9507000}.
Tissue Specificity: Ubiquitous. Highly expressed in brain
KEGG pathways: Phagosome
GO function: SNAP receptor activity (IBA); SNARE binding (IBA)
GO process: cholesterol efflux (IEA); intracellular protein transport (IBA); protein stabilization (IEA); synaptic vesicle exocytosis (IBA)
GO component: BLOC-1 complex (IEA); endosome (IEA); extracellular vesicular exosome (IEA); Golgi apparatus (IEA); integral component of membrane (IEA); membrane raft (IEA); phagocytic vesicle (IEA); SNARE complex (ISS)
Domains: Syntaxin, N-terminal domain; Syntaxin/epimorphin, conserved site; Target SNARE coiled-coil domain; t-SNARE